A drug

[Properties]
* Formula: 3Si. 2Mg. 8O. xH2O

[Efficacy]
* Antacid

[Interactions]
* Drug interaction

[Class]
* Gastrointestinal agent
* DG01975  Agents for peptic ulcer
* DG01954  Antacid
* DG01979  Magnesium containing preparation

This drug is Magnesium trisilicate (USP).
KEGG drug D03271
Also called: Trimax (TN)

[Classification]
* Anatomical Therapeutic Chemical (ATC) classification > A ALIMENTARY TRACT AND METABOLISM > A02 DRUGS FOR ACID RELATED DISORDERS > A02A ANTACIDS > A02AA Magnesium compounds > A02AA05 Magnesium silicate
* Drug groups > Gastrointestinal agent > DG01975  Agents for peptic ulcer > DG01954  Antacid > DG01996  Magnesium silicate
* Drug groups > Gastrointestinal agent > DG01979  Magnesium containing preparation > DG01996  Magnesium silicate

[Comment]
* ATC code: A02AA05
* Chemical structure group: DG01996

[Cross-references]
* CAS: 39365-87-2
* PubChem: 17397423
